Rbm47 (MGI:MGI:2384294)
Organism: Mus musculus
Type: Gene Ontology causal activity model

Annotated activities:
- Rbm47 has RNA binding [PMID 24916387]
- Rbm47 acts causally upstream of or within hematopoietic progenitor cell differentiation [PMID 24029230]
- Rbm47 acts causally upstream of or within cytidine to uridine editing [PMID 24916387]
- Rbm47 has protein binding; input Apobec1 [PMID 24916387]
- Rbm47 has protein binding; input A1cf [PMID 24916387]
Other statements:
- Rbm47 (located in nucleus) [PMID 24916387]